EC 1.14.19.72: (-)-pluviatolide synthase (BRENDA)
Synonyms: CYP719A23, CYP719A24
MetaCyc pathways: hinokinin biosynthesis; yatein biosynthesis I

Protein in Podophyllum peltatum: CYP719A24 (L7T720) (gene CYP719A24) [Marques 2013]
Natural substrates and products in Podophyllum peltatum: (-)-matairesinol + [reduced NADPH-hemoprotein reductase] + O2 -> (-)-pluviatolide + [oxidized NADPH-hemoprotein reductase] + H2O [Marques 2013]; the enzyme is capable of converting (-)-matairesinol into (-)-pluviatolide by catalyzing methylenedioxy bridge formation and does not act on other possible substrates tested, i.e. (+)-pinoresinol, (-)-pinoresinol, (-)-arctigenin, (-)-alpha-conidendrin, (+)-piperitol, (-)-piperitol, and (+)-phillygenin [Marques 2013]
Substrates and products in Podophyllum peltatum: (-)-matairesinol + [reduced NADPH-hemoprotein reductase] + O2 -> (-)-pluviatolide + [oxidized NADPH-hemoprotein reductase] + H2O ((-)-matairesinol is isolated from Forsythia intermedia; product: product identification and quantification by 1H, 13C, and 13C,1H heteronuclear single quantum coherence NMR spectroscopic analyses) [Marques 2013]
Cofactors in Podophyllum peltatum: cytochrome P450 [Marques 2013]
KM in Podophyllum peltatum: steady-state Michaelis-Menten kinetics [Marques 2013]
Function in Podophyllum peltatum: metabolism (the enzyme is involved in the podophyllotoxin biosynthesis, detailed pathway overview) [Marques 2013]
pH optimum in Podophyllum peltatum: 7.5 (assay at) [Marques 2013]
Temperature optimum in Podophyllum peltatum: 25 °C (assay at) [Marques 2013]
Cloning in Podophyllum peltatum: gene CYP719A24, DNA and amino acid sequence determination and analysis, sequence comparison and phylogenetic analysis [Marques 2013]
Names used in Podophyllum peltatum: CYP719A24 [Marques 2013]

Protein in Sinopodophyllum hexandrum: CYP719A23 (L7T8H2) (gene CYP719A23) [Marques 2013]
Natural substrates and products in Sinopodophyllum hexandrum: (-)-matairesinol + [reduced NADPH-hemoprotein reductase] + O2 -> (-)-pluviatolide + [oxidized NADPH-hemoprotein reductase] + H2O [Marques 2013]; the enzyme is capable of converting (-)-matairesinol into (-)-pluviatolide by catalyzing methylenedioxy bridge formation and does not act on other possible substrates tested, i.e. (+)-pinoresinol, (-)-pinoresinol, (-)-arctigenin, (-)-alpha-conidendrin, (+)-piperitol, (-)-piperitol, and (+)-phillygenin [Marques 2013]
Substrates and products in Sinopodophyllum hexandrum: (-)-matairesinol + [reduced NADPH-hemoprotein reductase] + O2 -> (-)-pluviatolide + [oxidized NADPH-hemoprotein reductase] + H2O ((-)-matairesinol is isolated from Forsythia intermedia; product: product identification and quantification by 1H, 13C, and 13C,1H heteronuclear single quantum coherence NMR spectroscopic analyses) [Marques 2013]
Cofactors in Sinopodophyllum hexandrum: cytochrome P450 [Marques 2013]
KM in Sinopodophyllum hexandrum: steady-state Michaelis-Menten kinetics [Marques 2013]
Function in Sinopodophyllum hexandrum: metabolism (the enzyme is involved in the podophyllotoxin biosynthesis, detailed pathway overview) [Marques 2013]
pH optimum in Sinopodophyllum hexandrum: 7.5 (assay at) [Marques 2013]
Temperature optimum in Sinopodophyllum hexandrum: 25 °C (assay at) [Marques 2013]
Cloning in Sinopodophyllum hexandrum: gene CYP719A23, DNA and amino acid sequence determination and analysis, sequence comparison and phylogenetic analysis [Marques 2013]
Names used in Sinopodophyllum hexandrum: CYP719A23 [Marques 2013]

References:
[Marques 2013] Marques, J.V.; Kim, K.W.; Lee, C.; Costa, M.A.; May, G.D.; Crow, J.A.; Davin, L.B.; Lewis, N.G. Next generation sequencing in predicting gene function in podophyllotoxin biosynthesis (2013), J. Biol. Chem., 288, 466-479.